MNXR165708: reaction in the MetaNetX namespace

Reaction: NADH (MNXM10) + H(+) (MNXM1) + keto-L-tagatose 6-phosphate (MNXM59042) = galactitol 1-phosphate (MNXM731248) + NAD(+) (MNXM8)
Mass and charge balanced.
Compounds:
- NADH (MNXM10; chebi:57945), C21H27N7O14P2, charge -2, SMILES NC(=O)C1=CN([C@@H]2O[C@H](COP(=O)([O-])OP(=O)([O-])OC[C@H]3O[C@@H](N4C=NC5=C4N=CN=C5N)[C@H](O)[C@@H]3O)[C@@H](O)[C@H]2O)C=CC1
- H(+) (MNXM1; mnx:PROTON), H, charge 1, SMILES [H+]
- keto-L-tagatose 6-phosphate (MNXM59042; chebi:134284), C6H11O9P, charge -2, SMILES O=C(CO)[C@H](O)[C@H](O)[C@@H](O)COP(=O)([O-])[O-]
- galactitol 1-phosphate (MNXM731248; chebi:60083), C6H13O9P, charge -2, SMILES O=P([O-])([O-])OC[C@H](O)[C@@H](O)[C@@H](O)[C@H](O)CO
- NAD(+) (MNXM8; chebi:57540), C21H26N7O14P2, charge -1, SMILES NC(=O)C1=CC=C[N+]([C@@H]2O[C@H](COP(=O)([O-])OP(=O)([O-])OC[C@H]3O[C@@H](N4C=NC5=C4N=CN=C5N)[C@H](O)[C@@H]3O)[C@@H](O)[C@H]2O)=C1

The same reaction in each source database:
- Rhea 15137: galactitol 1-phosphate + NAD(+) = keto-L-tagatose 6-phosphate + NADH + H(+)
